Bmp10 (MGI:MGI:1338820)
Organism: Mus musculus
Type: Gene Ontology causal activity model

Annotated activities:
- Bmp10 acts causally upstream of or within BMP signaling pathway [GO_REF:0000008]
- Bmp10 acts causally upstream of or within heart development (results in development of heart) [PMID 15073151]
- Bmp10 acts causally upstream of or within positive regulation of gene expression [PMID 22783020]
- Bmp10 acts causally upstream of or within kidney development [PMID 27002738]